Text mining of the figure suggests these Homo sapiens genes: FAR1, TNFSF14, MARK2, F2R, NR1I2, SLC52A2, PWAR1, F2RL1, SLC52A1, PRH1

Caption: Molecular mechanism of JA-GA-phyB crosstalk that governs growth and defense. When defense cues are generated, JA dominates the defense response and regulates the growth-defense balance together with GA/phyB. GA and phyB jointly inhibit plant growth under shade conditions, while JA and GA antagonize and regulate the plant growth response under growth status. Arrows: activations; bar-headed arrows: repressions; lines: interactions.
Paper: Jasmonate Signaling Pathway Modulates Plant Defense, Growth, and Their Trade-Offs. Cong Li, et al. Int J Mol Sci. 2022 Apr;23(7):3945. PMC8999811, F5
Pathway figure: Jasmonate Signaling Pathway Modulates Plant Defense, Growth, and Their Trade-Offs
